MSH4 (SGD:S000001891)
GO-CAM causal activity model. Organism: Saccharomyces cerevisiae S288C.

Annotated activities:
- CPX-1704 acts occurs in chromatin [direct assay: PMID 38124392]
- MSH4 acts in reciprocal meiotic recombination [mutant phenotype: PMID 7622037]
Other statements:
- MSH4 (contributes to D-loop DNA binding) [direct assay: PMID 30467025]
- MSH4 (contributes to Y-form DNA binding) [direct assay: PMID 30467025]
- MSH4 (contributes to double-stranded DNA binding) [direct assay: PMID 30467025]
- MSH4 (contributes to four-way junction DNA binding) [direct assay: PMID 30467025]
- MSH4 (located in nuclear chromosome) [direct assay: PMID 11454751]
- MSH4 (part of MutSgamma complex) [physical interaction: PMID 9374523]